Pyruvate fermentation to lactate in Mycoplasma mycoides subsp. mycoides SC (strain CCUG 32753 / NCTC 10114 / PG1)

Class: Fermentation

Sub-pathway: (S)-lactate from pyruvate
Step 1 of 1: L-lactate dehydrogenase, gene ldh (MSC_0532), UniProt P62054, EC 1.1.1.27
  (S)-lactate + NAD(+) = pyruvate + NADH + H(+) [RHEA:23444]
  Location: Cytoplasm
  Evidence for the pathway: by sequence model
